Pathway figure: Light-mediated circadian regulation of rice immunity enhancement
Paper: Constant Illumination Boosts Rice Immunity via the Nicotinamide Mononucleotide Signaling Pathway: A Mechanistic Exploration. Mengyan Sun, et al. Rice (N Y). 2026;19(NA). PMC13031459, F7

Caption: Proposed mechanism of light-mediated circadian regulation of rice immunity enhancement. Constant light exposure significantly alleviated rice blast symptoms, while constant dark exposure exacerbated disease progression. Mechanistically, persistent light remodels the circadian network by altering the phase and amplitude of core clock genes. Furthermore, constant light exposure specifically activated bidirectional regulation of NAD⁺ metabolism by promoting de novo NAD⁺ biosynthesis and enhancing its hydrolysis pathway. Notably, NMN, the metabolic product of this pathway, effectively alleviated rice blast severity
